Organism: Gallus gallus
Source: PhosphoSitePlus kinase-substrate dataset
Notation: residue and position, then seven residues on each side, with modifiable residues in lower case

Substrates (5):
- IRX2 (iroquois homeobox 2): S326 AALGGRAsPGPPTPA (in vitro, human kinase)
- ARHGAP26 (Rho GTPase activating protein 26): S686 PMFSAPSsPMPTSST (in vivo, human kinase)
- STMN1 (stathmin 1): S38 AAPEFPLsPPKKKDL in Stathmin (in vitro, human kinase)
- DNMT3A (DNA methyltransferase 3 alpha): S220 QQPTDPAsPNVATTP (in vivo, human kinase)
- MYLK (myosin light chain kinase): S1768 AsGssPTsPINADKV (in vitro, human kinase)

Kinase: MAPK3 (mitogen-activated protein kinase 3)
